Type: metabolite, approved drug

Targets:
Peroxisome proliferator-activated receptor-β/δ [PPARD] (agonist, full agonist, selective; pKd 7.8; human; PMID 12963727)
RAR-related orphan receptor-β [RORB] (agonist, selective; human; PMID 12958591)
RAR-related orphan receptor-β [RORB] (antagonist; pKi 6.5; human; PMID 12958591)
RAR-related orphan receptor-β [RORB] (antagonist; pIC50 9.8; human; PMID 12958591)
Retinoic acid receptor-α [RARA] (agonist, selective; pKd 9.4; human; PMID 8380496, 8264595, 10964567, 7791761, 10637371)
Retinoic acid receptor-α [RARA] (agonist; pEC50 7.8; human; PMID 19058965)
Retinoic acid receptor-β [RARB] (agonist, non-selective; pEC50 7.9; human; PMID 19058965)
Retinoic acid receptor-β [RARB] (agonist, non-selective; pKi 9.4; human; PMID 8264595, 10964567, 7791761, 10637371)
Retinoic acid receptor-γ [RARG] (agonist, non-selective; pEC50 9.7; human; PMID 19058965)
Retinoic acid receptor-γ [RARG] (agonist, non-selective; pKd 9.6; human; PMID 8380496, 8264595, 10964567, 7791761, 10637371)
Testicular receptor 4 [NR2C2] (agonist, full agonist, selective; pEC50 4.6; human; PMID 21068381)
TLX [NR2E1] (agonist; pEC50 5.7; human; PMID 32763139)

Ligand: tretinoin